Organism: Homo sapiens

Components:
- BCL10 (B-cell lymphoma/leukemia 10, UniProt O95999)
- CARD14 (Caspase recruitment domain-containing protein 14, UniProt Q9BXL6)
- MALT1 (Mucosa-associated lymphoid tissue lymphoma translocation protein 1, UniProt Q9UDY8)

PDB structures: 6GK2, 8CZO
EMDB maps: EMD-27100, EMD-0013
hu.MAP: huMAP3_05700.1
Evidence: physical interaction evidence used in manual assertion (ECO:0000353); intact:EBI-50436241
References: PMID 27071417, PMID 35981904, PMID 30467369

Complex: CARD-BCL10-MALT1 complex, CARD14 variant
Complex Portal accession: CPX-8906
Also called: CARD protein-BCL-10-MALT1 signalosome complex; CBM complex; CARMA2-BCL10-MALT1 complex

Scaffolding platform that bridges T- and B-cell receptor proximal signaling to the canonical I-kappa-B kinase, NF-kappa-B and JNK pathway in lymphocytes thus triggering the adaptive immune response in lymphocytes and lymphoma cells. Activation of the CARD protein results in its interaction with BCL10 and facilitates its forming of large macromolecular filaments, providing a large scaffold for binding and activation of MALT1, which is the enzymatic caspase-like subunit of the complex. This results in the further downstream activation of a variety of effector molecules. CARD14 is expressed in non-haematopoietic cells, at high levels in the epidermis, in particular keratinocytes, dermal endothelial cells and Langerhans cells.

Properties: The CARD protein acts as a molecular seed inducing BCL10-MALT1 helical filament formation. The C-terminal of MALT1 protrudes from the filament core and binds mediator proteins.

Gene Ontology: CBM complex (GO:0032449); regulation of canonical NF-kappaB signal transduction (GO:0043122)